A drug

Properties
- Formula: C28H33ClN2
- Exact mass: 432.2332
- Mol weight: 433.03

Efficacy
- Antiallergic, H1 receptor antagonist

Targets
- HRH1

Pathways of the targets
- Neuroactive ligand-receptor interaction (hsa04080)
- Inflammatory mediator regulation of TRP channels (hsa04750)

Interactions
- Drug interaction

Class
- Anti-allergic agent
- DG01557  Histamine receptor antagonist
- DG01482  Histamine receptor H1 antagonist

This drug is Buclizine (INN).
KEGG drug D07547
Also called: Buclina (TN)

Classification
- Anatomical Therapeutic Chemical (ATC) classification > R RESPIRATORY SYSTEM > R06 ANTIHISTAMINES FOR SYSTEMIC USE > R06A ANTIHISTAMINES FOR SYSTEMIC USE > R06AE Piperazine derivatives > R06AE01 Buclizine
- Drug groups > Anti-allergic agent > DG01557  Histamine receptor antagonist > DG01482  Histamine receptor H1 antagonist > DG01104  Buclizine
- Target-based classification of drugs > G Protein-coupled receptors > Rhodopsin family > Histamine > HRH1

Comment
- Same as: C07777
- ATC code: R06AE01
- Chemical structure group: DG01104

Cross-references
- CAS: 82-95-1
- PubChem: 51091869
- LigandBox: D07547
- NIKKAJI: J4.623J
